MNXR148653: acetyl-CoA:ribosomal-protein-L-alanine N-acetyltransferase

Reaction: acetyl-CoA + Ribosomal-protein L-alanine = Ribosomal-protein N-acetyl-L-alanine + CoA
Not balanced or not checked.
Compounds:
- acetyl-CoA (MNXM1104266; chebi:57288), C23H34N7O17P3S, charge -4, SMILES CC(=O)SCCNC(=O)CCNC(=O)[C@H](O)C(C)(C)COP(=O)([O-])OP(=O)([O-])OC[C@H]1O[C@@H](N2C=NC3=C2N=CN=C3N)[C@H](O)[C@@H]1OP(=O)([O-])[O-]
- Ribosomal-protein L-alanine (MNXM21595; keggC:C03803), C3H7N2O*, charge 0, SMILES [*]NC(=O)[C@H](C)N
- Ribosomal-protein N-acetyl-L-alanine (MNXM21596; keggC:C04341), C5H9N2O2*, charge 0, SMILES [*]NC(=O)[C@H](C)NC(C)=O
- CoA (MNXM727276; chebi:57287), C21H32N7O16P3S, charge -4, SMILES CC(C)(COP(=O)([O-])OP(=O)([O-])OC[C@H]1O[C@@H](N2C=NC3=C2N=CN=C3N)[C@H](O)[C@@H]1OP(=O)([O-])[O-])[C@@H](O)C(=O)NCCC(=O)NCCS
EC numbers: 2.3.1.128 (Transferred entry: 2.3.1.266 and 2.3.1.267); 2.3.1.266 ([ribosomal protein bS18]-alanine N-acetyltransferase); 2.3.1.267 ([ribosomal protein uS5]-alanine N-acetyltransferase)

The same reaction in each source database:
- KEGG R04316 (acetyl-CoA:ribosomal-protein-L-alanine N-acetyltransferase): Acetyl-CoA + Ribosomal-protein L-alanine <=> CoA + Ribosomal-protein N-acetyl-L-alanine
- ModelSEED rxn06649 (Acetyl-CoA:ribosomal-protein-L-alanine N-acetyltransferase; R04316): Acetyl-CoA + Ribosomal-protein L-alanine = CoA + H+ + Ribosomal-protein N-acetyl-L-alanine
